Organism: Shewanella putrefaciens CN-32
Source: RegPrecise 3
Regulator type: RNA regulatory element
Size: 1 genes in 1 operons
Method: comparative genomics reconstruction; positions are relative to the first gene's start codon

Regulated operons:
Operon COG2119
  Element: ACGCCTCGCTTCGGG... at -195 (score 47.9)
  COG2119 (Sputcn32_0914): Predicted memrane protein, COG2119

Regulon: yybP-ykoY regulon
Regulator family: RF00080
Regulog: yybP-ykoY - Shewanellaceae
